HS 1183
Homo sapiens, Comparative Toxicogenomics Database, MeSH C403900

HS 1183 results in decreased expression of protein:
- CCNA2, CCND1, CCNE1, CDK2, CDK4, CDK6, RB1 (PMID 15202011)

HS 1183 results in decreased activity of protein:
- CCNE1, CDK2 (PMID 12969788)

HS 1183 results in increased expression of mRNA:
- CDKN1A (PMID 12969788)

HS 1183 results in increased expression of protein:
- CDKN1A (PMID 12969788)

Interactions in context:
- HS 1183 promotes the reaction [CDKN1A protein binds to CDK2 protein] (PMID 12969788)
- HS 1183 promotes the reaction [CDKN1A protein binds to PCNA protein] (PMID 12969788)
- HS 1183 promotes the reaction [RB1 protein binds to E2F1 protein] (PMID 15202011)
